Crybb1: innate immunity interactions
Curated in InnateDB. Organism: Mus musculus.

- Stat4 interacts with Crybb1 (transcriptional regulation; Crybb1 dna). chromatin immunoprecipitation array, CD4-positive helper T cell, PMID 19710469